CRTAC1 (Homo sapiens): relations recorded in Comparative Toxicogenomics Database
Gene-to-gene relations here were derived automatically, often by joining two papers through a shared chemical. They need not mean that one gene acts on the other.

CRTAC1 is affected by 2-palmitoylglycerol [PMID 37199045]; Aflatoxin B2 alpha [PMID 30157460]; CGP 52608 [PMID 28238834]; N(alpha)-methyl-L-tryptophan [PMID 31054353]; Resveratrol [PMID 23557933]; aflatoxin B1 [PMID 27153756, 30157460]; all-trans-retinoic acid [PMID 23724009]; benzo[a]pyrene [PMID 27901495]; benzo[e]pyrene [PMID 30157460]; bis(2-ethylhexyl) phthalate [PMID 31163220]; butanal [PMID 26079696]; cisplatin [PMID 27392435]; doxorubicin [PMID 30031762]; entinostat [PMID 27188386]; gold molecular entity [PMID 34973136]; methapyrilene [PMID 30157460]; propanal [PMID 26079696]; rotenone [PMID 29955902]; sodium arsenite [PMID 34032870]; sunitinib [PMID 31533062]; thapsigargin [PMID 29453283]; triclosan [PMID 30510588]; tunicamycin [PMID 29453283]; valproic acid [PMID 15901671, 23179753, 25979313, 28001369, 29154799].
CRTAC1 is in a complex with RORA.